XMP biosynthesis via salvage pathway in Bradyrhizobium diazoefficiens (strain JCM 10833 / BCRC 13528 / IAM 13628 / NBRC 14792 / USDA 110)

Class: Purine metabolism

Sub-pathway: XMP from xanthine
Step 1 of 1: Xanthine-guanine phosphoribosyltransferase, gene gpt (bll5610), UniProt Q89IM4, EC 2.4.2.-, 2.4.2.22
  guanine + 5-phospho-alpha-D-ribose 1-diphosphate => GMP + diphosphate [RHEA:25424]
  xanthine + 5-phospho-alpha-D-ribose 1-diphosphate => XMP + diphosphate [RHEA:10800]
  hypoxanthine + 5-phospho-alpha-D-ribose 1-diphosphate => IMP + diphosphate [RHEA:17973]
  Cofactors: Mg(2+)
  Location: Cell inner membrane; Peripheral membrane protein
  Evidence for the pathway: by sequence model
